Pathway figure: Molecular Mechanisms of Fiber Differential Development between G. barbadense and G. hirsutum Revealed by Genetical Genomics
Paper: Molecular Mechanisms of Fiber Differential Development between G. barbadense and G. hirsutum Revealed by Genetical Genomics. Xiangdong Chen, et al. PLoS One. 2012;7(1):e30056. PMC3256209, F5
Candidate Mus musculus genes, from OCR of the figure and alias matching: Hct, Rab1b, Acc, Arf2, Arp, Erf, su, Dpa

Caption: G. barbadense showed a longer transition stage with overlapping fiber elongation and secondary cell wall (SCW) synthesis than G. hirsutum. Metabolic pathways were differentially regulated during fiber development, and pectin and cellulose metabolism in particular affected fiber elongation and SCW biosynthesis. In the SCW synthesis stage (represented by 25 DPA), the auxin signaling pathway and pectin modification genes were up-regulated in G. barbadense compared with G. hirsutum, and the SCW synthesis genes were repressed. In G. hirsutum pathways producing cellulose were enhanced, while auxin and pectin modification were repressed. Selected genes were also analyzed by qRT-PCR as in . Red represents up-regulated in TM-1, green represents up-regulated in Hai7124. Underlined genes were differentially expressed only at 10 DPA. The abbreviations used are: day post-anthesis (DPA); chalcone synthase (CHS); quinate hydroxycinnamoyltransferase (HCT); antiauxin-resistant 3 (AAR3); auxin response factor 2 (ARF2); auxin-responsive protein (ARP); GAST1 protein homolog 1 (GASA1); 1-aminocyclopropane-1-carboxylic acid (ACC); ACC synthase 6 (ACS6); Ca2+-dependent protein kinase (CDPK); calmodulin (CaM)-binding protein; ethylene-responsive transcription factor (ERF); protein phosphatase 2C family protein (PP2C); abscisic acid (ABA); responsive to abscisic acid 1B (Rab1B); NADPH oxidase (NOX); Cell wall ezymes: pectin methylesterase (PME); pectate lyase (PEL); polygalacturonase (PG); polygalacturonase inhibiting protein 1 (PGIP1); glucan endo-1,3-beta-glucosidase-like protein 4 (E13L3); Cell wall structure: expansin (EXP1); tubulin beta-1 (TUB1); dynamin-like protein 4 (ADL4); Cellulose synthesis: Glucose 1 Phosphate (G1P); sucrose synthase (Sus) sucrose (Suc); Zinc finger (C3HC4-type) family protein (ZF (C3HC4)); UDP-glucose pyrophosphorylase (UGP); Cellulose synthase (CEL); NAC secondary wall thickening promoting factor1 (NST1).
